Reaction: H2O + Acyl-CoA + Isopenicillin N <-> Coenzyme A + Penicillin + L-2-Aminoadipate (SABIO-RK)